Thrombospondin 5 complex
Organism: Mus musculus
Complex Portal accession: CPX-3026
Assembly: Homopentamer

Secreted glycoprotein that functions through its interactions with proteins and proteoglycans, such as collagens, various integrins and fibronectin. May play a role in the structural integrity of cartilage. Acts to stimulate collagen fibrillogenesis, interacting with free collagen I and II molecules, bringing multiple molecules into close proximity, to promote further assembly.

Gene Ontology: calcium ion binding (GO:0005509); collagen fibril organization (GO:0030199); thrombospondin complex (GO:1990341); collagen binding (GO:0005518)

Components:
- Comp (Cartilage oligomeric matrix protein, UniProt Q9R0G6), 5 copies

Evidence: biological system reconstruction evidence based on inference from background scientific knowledge used in manual assertion (ECO:0005547)
References: PMID 15094115, PMID 22573329